Virion - Hepatitis viruses - Homo sapiens (human)
KEGG pathway hsa03272
Organism: Homo sapiens (human) (Eukaryotes > Animals > Mammals > Primates)
Class: Genetic Information Processing > Information processing in viruses

Genes
* CLDN24 (100132463): claudin 24 [K06087]
* PDCD6IP (10015): programmed cell death 6 interacting protein [K12200]
* CLDN34 (100288814): claudin 34 [K06087]
* OCLN (100506658): occludin [K06088]
* TGOLN2 (10618): trans-golgi network protein 2 [K27870]
* CLDN16 (10686): claudin 16 [K06087]
* CHMP4B (128866): charged multivesicular body protein 4B [K12194]
* CLDN4 (1364): claudin 4 [K06087]
* CLDN3 (1365): claudin 3 [K06087]
* CLDN7 (1366): claudin 7 [K06087]
* CLDN23 (137075): claudin 23 [K06087]
* CLDN19 (149461): claudin 19 [K06087]
* DPP4 (1803): dipeptidyl peptidase 4 [K01278; EC 3.4.14.5]
* EGFR (1956): epidermal growth factor receptor [K04361; EC 2.7.10.1]
* CLDN14 (23562): claudin 14 [K06087]
* CLDN15 (24146): claudin 15 [K06087]
* CLDN17 (26285): claudin 17 [K06087]
* VPS4A (27183): vacuolar protein sorting 4 homolog A [K12196]
* CHMP4A (29082): charged multivesicular body protein 4A [K12194]
* HSPG2 (3339): heparan sulfate proteoglycan 2 [K06255]
* LAMP1 (3916): lysosomal associated membrane protein 1 [K06528]
* LAMP2 (3920): lysosomal associated membrane protein 2 [K06528]
* LDLR (3949): low density lipoprotein receptor [K12473]
* EPCAM (4072): epithelial cell adhesion molecule [K06737]
* CLDN20 (49861): claudin 20 [K06087]
* CLDN11 (5010): claudin 11 [K06087]
* CHMP1A (5119): charged multivesicular body protein 1A [K12197]
* CLDN18 (51208): claudin 18 [K06087]
* CLDN22 (53842): claudin 22 [K06087]
* CHMP1B (57132): charged multivesicular body protein 1B [K12197]
* CLDN25 (644672): claudin 25 [K06087]
* SLC10A1 (6554): solute carrier family 10 member 1 [K14341]
* CLDN5 (7122): claudin 5 [K06087]
* TSG101 (7251): tumor susceptibility 101 [K12183]
* CLDN12 (9069): claudin 12 [K06087]
* CLDN10 (9071): claudin 10 [K06087]
* CLDN8 (9073): claudin 8 [K06087]
* CLDN6 (9074): claudin 6 [K06087]
* CLDN2 (9075): claudin 2 [K06087]
* CLDN1 (9076): claudin 1 [K06087]
* CLDN9 (9080): claudin 9 [K06087]
* CHMP7 (91782): charged multivesicular body protein 7 [K15053]
* CD9 (928): CD9 molecule [K06460]
* SCARB1 (949): scavenger receptor class B member 1 [K13885]
* VPS4B (9525): vacuolar protein sorting 4 homolog B [K12196]
* CD63 (967): CD63 molecule [K06497]
* CD81 (975): CD81 molecule [K06508]
* IST1 (9798): IST1 factor associated with ESCRT-III [K19476]
